N-terminal amino-acid N(alpha)-acetyltransferase NatA
Rhea reaction RHEA:50500

Enzyme classification: EC 2.3.1.255, N-terminal amino-acid N(alpha)-acetyltransferase NatA
Equation: N-terminal L-alanyl-[protein] + acetyl-CoA = N-terminal N(alpha)-acetyl-L-alanyl-[protein] + CoA + H(+)
Left side:
- N-terminal L-alanyl-[protein]: GENERIC:12702; reactive part N-terminal L-alanine residue (CHEBI:64718)
- acetyl-CoA [acetyl-CoA(4−)]: CHEBI:57288; formula C23H34N7O17P3S, charge -4; SMILES CC(=O)SCCNC(=O)CCNC(=O)[C@H](O)C(C)(C)COP(=O)([O-])OP(=O)([O-])OC[C@H]1O[C@@H](n2cnc3c(N)ncnc32)[C@H](O)[C@@H]1OP(=O)([O-])[O-]
Right side:
- N-terminal N(alpha)-acetyl-L-alanyl-[protein]: GENERIC:12701; reactive part N-terminal N(alpha)-acetyl-L-alanine residue (CHEBI:83683)
- CoA [coenzyme A(4−)]: CHEBI:57287; formula C21H32N7O16P3S, charge -4; SMILES CC(C)(COP(=O)([O-])OP(=O)([O-])OC[C@H]1O[C@@H](n2cnc3c(N)ncnc32)[C@H](O)[C@@H]1OP(=O)([O-])[O-])[C@@H](O)C(=O)NCCC(=O)NCCS
- H(+) [hydron]: CHEBI:15378; formula H, charge 1; SMILES [H+]
Reaction SMILES (left to right): *C(=O)[C@H](C)[NH3+].CC(=O)SCCNC(=O)CCNC(=O)[C@H](O)C(C)(C)COP(=O)([O-])OP(=O)([O-])OC[C@H]1O[C@@H](N2C=NC3=C2N=CN=C3N)[C@H](O)[C@@H]1OP(=O)([O-])[O-]>>*C(=O)[C@H](C)NC(C)=O.CC(C)(COP(=O)([O-])OP(=O)([O-])OC[C@H]1O[C@@H](N2C=NC3=C2N=CN=C3N)[C@H](O)[C@@H]1OP(=O)([O-])[O-])[C@@H](O)C(=O)NCCC(=O)NCCS.[H+]
Status: approved, chemically balanced.
Gene Ontology function: GO:0008999 protein-N-terminal-alanine acetyltransferase activity
Cross-references: MetaCyc RXN-17860
Specific form of: an N-terminal L-alpha-aminoacyl-[protein] + acetyl-CoA = N-terminal N(alpha)-acetyl-L-alpha-aminoacyl-[protein] + CoA + H(+) (RHEA:21028)
General form of 2 reaction(s):
- N-terminal L-alanyl-[ribosomal protein uS5] + acetyl-CoA = N-terminal N(alpha)-acetyl-L-alanyl-[ribosomal protein uS5] + CoA + H(+) (RHEA:43752)
- N-terminal L-alanyl-[ribosomal protein bS18] + acetyl-CoA = N-terminal N(alpha)-acetyl-L-alanyl-[ribosomal protein bS18] + CoA + H(+) (RHEA:43756)

Enzymes curated in Swiss-Prot (20 proteins, 12 organisms):
- Arabidopsis thaliana (Mouse-ear cress): NSI, GCN5-related N-acetyltransferase 2, chloroplastic (Q7X9V3; experimental; PMID:32633465); GNAT6, GCN5-related N-acetyltransferase 6, chloroplastic (Q8GUT5; experimental; PMID:32633465); GNAT7, GCN5-related N-acetyltransferase 7, chloroplastic (Q94AC8; experimental; PMID:32633465); GNAT10, GCN5-related N-acetyltransferase 10, chloroplastic (Q9C7G6; experimental; PMID:32633465); NAA10, N-terminal acetyltransferase A complex catalytic subunit NAA10 (Q9FKI4; experimental; PMID:25966763); GNAT5, GCN5-related N-acetyltransferase 5, chloroplastic (Q9LR91; experimental; PMID:32633465); GNAT4, GCN5-related N-acetyltransferase 4, chloroplastic (Q9ZV08; experimental; PMID:25951519, PMID:32633465)
- Homo sapiens (Human): NAA10, N-alpha-acetyltransferase 10 (P41227; experimental; PMID:15496142, PMID:19420222, PMID:25489052); NAA11, N-alpha-acetyltransferase 11 (Q9BSU3; by similarity)
- Mycobacterium tuberculosis (strain ATCC 25618 / H37Rv): rimI, N-alpha-acetyltransferase RimI (I6YG32; experimental; PMID:27353550)
- Saccharolobus solfataricus (strain ATCC 35092 / DSM 1617 / JCM 11322 / P2) (Sulfolobus solfataricus): ard1, N-alpha-acetyltransferase (Q980R9; experimental; PMID:17511810, PMID:25728374)
- Saccharomyces cerevisiae (strain ATCC 204508 / S288c) (Baker's yeast): ARD1, N-terminal acetyltransferase A complex catalytic subunit ARD1 (P07347; experimental; PMID:1600941, PMID:2551674)
- Bos taurus (Bovine): NAA10, N-alpha-acetyltransferase 10 (Q2KI14; by similarity)
- Caenorhabditis elegans: daf-31, N-alpha-acetyltransferase daf-31 (O61219; by similarity)
- Mus musculus (Mouse): Naa11, N-alpha-acetyltransferase 11 (Q3UX61; by similarity); Naa10, N-alpha-acetyltransferase 10 (Q9QY36; by similarity)
- Rattus norvegicus (Rat): Naa11, N-alpha-acetyltransferase 11 (Q4V8K3; by similarity)
- Schizosaccharomyces pombe (strain 972 / ATCC 24843) (Fission yeast): ard1, N-terminal acetyltransferase A complex catalytic subunit ard1 (Q9UTI3; by similarity)
- Sulfolobus acidocaldarius (strain ATCC 33909 / DSM 639 / JCM 8929 / NBRC 15157 / NCIMB 11770): Saci_0459, N-alpha-acetyltransferase (Q4JBG0; by similarity)
- Sulfurisphaera tokodaii (strain DSM 16993 / JCM 10545 / NBRC 100140 / 7) (Sulfolobus tokodaii): STK_02580, N-alpha-acetyltransferase (Q976C3; by similarity)

Literature: PMID:25951519, PMID:12888564, PMID:1600941, PMID:32633465, PMID:25966763, PMID:14517307, PMID:25987439, PMID:15496142, PMID:2551674, PMID:27353550
